One subsystem of Published model mus_musculus, a genome-scale metabolic model of an organism that the file does not name: 10 reactions.
The model file names no subsystems; reactions are grouped by the subsystem or pathway that their identifiers have in BiGG, VMH, KEGG or MetaCyc, so a group may be only a fragment of its pathway.

reaction | equation | compartment | EC | gene rule | PMID
R05907 | Protein serine + UDP-N-acetyl-D-galactosamine -> UDP + Tn antigen | cytosol | - | - | -
R05908 | UDP-D-galactose + Tn antigen -> UDP + T antigen | cytosol | - | - | -
R05912 | UDP-N-acetyl-D-glucosamine + T antigen -> UDP + (Gal)1(GalNAc)1(GlcNAc)1(Ser/Thr)1 | cytosol | - | - | -
R05913 | CMP-N-acetylneuraminate + T antigen -> CMP + (Gal)1(GalNAc)1(Neu5Ac)1(Ser/Thr)1 | cytosol | - | - | -
R05914 | CMP-N-acetylneuraminate + (Gal)1(GalNAc)1(Neu5Ac)1(Ser/Thr)1 -> CMP + (Gal)1(GalNAc)1(Neu5Ac)2(Ser/Thr)1 | cytosol | - | - | -
R05909 | Tn antigen + UDP-N-acetyl-D-glucosamine -> (GalNAc)1(GlcNAc)1(Ser/Thr)1 + UDP | cytosol | - | - | -
R05915 | (GalNAc)1(GlcNAc)1(Ser/Thr)1 + UDP-N-acetyl-D-glucosamine -> (GalNAc)1(GlcNAc)2(Ser/Thr)1 + UDP | cytosol | - | - | -
R05910 | UDP-N-acetyl-D-glucosamine + Tn antigen -> UDP + (GalNAc)1(GlcNAc)1(Ser/Thr)1 | cytosol | - | - | -
R07628 | (GalNAc)1(GlcNAc)1(Ser/Thr)1 + UDP-D-galactose -> (Gal)1(GalNAc)1(GlcNAc)1(Ser/Thr)1 + UDP | cytosol | - | - | -
R05911 | CMP-N-acetylneuraminate + Tn antigen -> CMP + Sialyl-Tn antigen | cytosol | - | - | -

Subsystem: Mucin type O-Glycan biosynthesis